Glycine biosynthesis in Shewanella woodyi (strain ATCC 51908 / MS32)

Class: Amino-acid biosynthesis

Sub-pathway: glycine from L-serine
Step 1 of 1: Serine hydroxymethyltransferase, gene glyA (Swoo_1380), UniProt B1KJJ9, EC 2.1.2.1
  (6R)-5,10-methylene-5,6,7,8-tetrahydrofolate + glycine + H2O = (6S)-5,6,7,8-tetrahydrofolate + L-serine [RHEA:15481]
  Cofactors: pyridoxal 5'-phosphate
  Location: Cytoplasm
  Evidence for the pathway: by sequence model
